MNXR181548: alcohol dehydrogenase [NAD(P)+]

Reaction: isopimaradiene-diol (MNXM11922) + NADP(+) (MNXM5) = crocetin dialdehyde (MNXM4535) + NADPH (MNXM738702)
Not balanced or not checked.
Compounds:
- isopimaradiene-diol (MNXM11922; metacycM:CPD-8727), C20H32O2, charge 0, SMILES C=C[C@@]1(C)CC[C@H]2C(=CCC3[C@](C)(C(O)O)CCC[C@@]32C)C1
- NADP(+) (MNXM5; chebi:58349), C21H25N7O17P3, charge -3, SMILES NC(=O)C1=CC=C[N+]([C@@H]2O[C@H](COP(=O)([O-])OP(=O)([O-])OC[C@H]3O[C@@H](N4C=NC5=C4N=CN=C5N)[C@H](OP(=O)([O-])[O-])[C@@H]3O)[C@@H](O)[C@H]2O)=C1
- crocetin dialdehyde (MNXM4535; chebi:53166), C20H24O2, charge 0, SMILES C/C(C=O)=C\C=C\C(C)=C\C=C\C=C(C)\C=C\C=C(/C)C=O
- NADPH (MNXM738702; chebi:57783), C21H26N7O17P3, charge -4, SMILES NC(=O)C1=CN([C@@H]2O[C@H](COP(=O)([O-])OP(=O)([O-])OC[C@H]3O[C@@H](N4C=NC5=C4N=CN=C5N)[C@H](OP(=O)([O-])[O-])[C@@H]3O)[C@@H](O)[C@H]2O)C=CC1
EC numbers: 1.1.1.71 (alcohol dehydrogenase [NAD(P)(+)])

The same reaction in each source database:
- ModelSEED rxn36222 (alcohol dehydrogenase [NAD(P)+]; ALCOHOL-DEHYDROGENASE-NADP+-RXN.c.metaexp.CPD-8660_CPD-8727_NADP_NADPH; alcohol dehydrogenase [NAD(P)]; alcohol:NAD(P)+ oxidoreductase; aldehyde reductase (NADPH/NADH); retinal reductase): NADP + isopimara-7,15-diene-diol = NADPH + 7 H+ + Crocetin dialdehyde
